Curated chemical-gene interactions, Comparative Toxicogenomics Database
Organism: Homo sapiens

The compound results in increased expression of mRNA:
- AKAP12, ALDH3A1, ATF7IP, ATL1, CD27, CDK13, CEP290, CHAT, CXCR3, DIAPH3, DNAJB8, EGR1, FNBP1L, FOS, GAB1, GNAT1, GRM4, KAT6B, KCTD2, NAV2, NKG7, NME9, NTRK1, OSM, PDZD7, PRKAR2B, RPGRIP1, S100A1, SKIC3, SRRM2, STON2, TAF1, TDRD10, TMC8, TOR1AIP2, TTL, XPNPEP2 (PMID 20816883)
- BAX, BUB1, BUB1B, CDC25C, CDC34, CDC45, CENPF, MCM2, MCM6, MCM7, MCM8, NEK2, TTK (PMID 16120219)
- CYP1A1, CYP1A2, CYP1B1, HMOX1, NFE2L2 (PMID 20307560)
- ABCC1, ABCC2, ABCG2 (PMID 18680760)
- ATF4, IFNG, IL6 (PMID 20702593)
- BCL2, CDKN1A, GADD45A (PMID 23810796)
- CYP2E1, JAK2, STAT3 (PMID 29362861)
- CYP3A4, NAT2, SULT1A1 (PMID 29549414)
- G6PC1, PCK1, PPARA (PMID 37005939)
- MIR494, MIR574 (PMID 24877718)
- NAT1, SULT1B1 (PMID 31542801)
- HRAS (PMID 22307971)
- RRM2B (PMID 21704725)
- UGT1A1 (PMID 22138251)

The compound results in decreased expression of mRNA:
- ALOX5, APAF1, BNC2, C1QTNF3, CAB39L, CASP8, CDH26, CDK1, CDK9, CFHR4, CLDN14, CYP27B1, MT-CYB, DCAF1, DHRS2, DIDO1, EGF, F2R, GNA13, GOLGA8A, GPR135, GRM3, HCCS, HEMK1, HNF1B, HSFX1, LCN15, LRRIQ3, MAT2A, N4BP1, ODF4, PAQR7, PDCD1, POTED, RAD23B, RAPGEF1, RBM14, RIMS4, RNF186, RNF34, RPGR, SIK1, SLAIN2, SPDYE3, SYNGR3, TBC1D2B, TOP2A, WTAP, YTHDC1, ZNF296, ZNF624, ZNF654 (PMID 20816883)
- MIR106B, MIR141, MIR200C, MIR21, MIR30D, MIR330, MIR518C, MIR612, MIR615, MIR638, MIR654, RNU11 (PMID 24877718)
- BCAS3, ERCC1, FHIT, GNMT, SMYD3, TRAPPC9 (PMID 22100608)
- CYP1B1, IL1B, SOD2 (PMID 20702593)
- GSTA1, NAT2, SULT1A1 (PMID 22138251)
- PPARGC1A (PMID 37005939)

The compound results in increased expression of protein:
- HIF1A, HRAS, MMP2, MMP9, NOX1, SP1, TNF (PMID 22307971)
- BAX, CCNA2, CCNB1, MCM7 (PMID 16120219)
- CDKN1A, TP53 (PMID 11425520)
- CTSD, PTGS2 (PMID 20951759)
- BCL2 (PMID 18174961)
- MDM2 (PMID 15635149)
- MSH6 (PMID 26091049)

The compound results in increased phosphorylation of protein:
- CHEK1, CHEK2, H2AX, TP53 (PMID 32466334)
- MAP2K1, MAP2K2, RAF1 (PMID 22307971)
- MAPK1, MAPK3 (PMID 18056474)
- CEBPB (PMID 23208499)

The compound results in decreased activity of protein:
- SLC22A2, SLC22A3 (PMID 30189235)
- SLC22A6, SLC22A8 (PMID 28629854)
- DDC (PMID 2243617)

The compound results in increased activity of protein:
- CASP3, CYP1A1, CYP1B1 (PMID 20307560)
- ESR1 (PMID 15319301)

The compound results in decreased expression of protein:
- ABCG2 (PMID 18680760)
- CCNA2 (PMID 10728688)
- CDH1 (PMID 22307971)

The compound affects the expression of mRNA:
- ATR, TP53 (PMID 32342131)
- MAPK14 (PMID 20702593)

The compound results in increased expression of protein modified form:
- MAPK1, MAPK3 (PMID 15319301)
- H2AX (PMID 28160022)

The compound results in increased mutagenesis of gene:
- HPRT1 (PMID 10728688)
- HRAS (PMID 15132766)
- TK1 (PMID 26091049)

The compound results in decreased phosphorylation of protein:
- FOXO1 (PMID 37005939)
- RB1 (PMID 15635149)

The compound results in increased expression of protein alternative form:
- MYC, PGR (PMID 15319301)

The compound affects the activity of protein:
- POLH, POLK (PMID 19628463)

The compound binds to protein:
- ALB (PMID 27028147)

The compound results in decreased methylation of protein:
- H3-4 (PMID 17468514)

The compound results in increased mutagenesis of intron:
- HPRT1 (PMID 7728948)

The compound results in increased secretion of protein:
- MMP9 (PMID 20951759)

The compound affects the activity of polymorphism:
- NAT2 (PMID 37423373)

Interactions in context:
- ABCC2 protein results in increased transport of the compound (PMID 11306678)
- [Cyclosporine results in decreased activity of ABCC2 protein] which affects the transport of the compound (PMID 16356829)
- the compound inhibits the reaction [ABCG2 protein results in increased export of bisbenzimide ethoxide trihydrochloride] (PMID 26907376)
- [3-(6-isobutyl-9-methoxy-1,4-dioxo-1,2,3,4,6,7,12,12a-octahydropyrazino(1',2'-1,6)pyrido(3,4-b)indol-3-yl)propionic acid tert-butyl ester results in decreased activity of ABCG2 protein] which results in increased transport of the compound (PMID 18680760)
- ABCG2 gene polymorphism results in decreased transport of the compound (PMID 18710444)
- ABCG2 protein affects the transport of the compound (PMID 15365089)
- ABCG2 protein results in decreased transport of the compound (PMID 18680760)
- ABCG2 protein results in increased secretion of the compound (PMID 23081912)
- ABCG2 protein results in increased transport of the compound (PMID 22892056)
- Beclomethasone inhibits the reaction [ABCG2 protein affects the transport of the compound] (PMID 15365089)
- Cadmium Chloride inhibits the reaction [ABCG2 protein results in increased transport of the compound] (PMID 22892056)
- Dexamethasone inhibits the reaction [ABCG2 protein affects the transport of the compound] (PMID 15365089)
- Estradiol inhibits the reaction [ABCG2 protein affects the transport of the compound] (PMID 15365089)
- Methylprednisolone inhibits the reaction [ABCG2 protein affects the transport of the compound] (PMID 15365089)
- Triamcinolone inhibits the reaction [ABCG2 protein affects the transport of the compound] (PMID 15365089)
- [3'-methoxy-4'-nitroflavone results in decreased activity of AHR protein] which results in decreased susceptibility to the compound (PMID 23208499)
- AHR mutant form inhibits the reaction [the compound results in increased expression of CYP1A1 mRNA] (PMID 20816883)
- AHR mutant form inhibits the reaction [the compound results in increased expression of CYP1A2 mRNA] (PMID 20816883)
- AHR protein affects the susceptibility to the compound (PMID 23208499)
- AHRR protein affects the susceptibility to the compound (PMID 23208499)
- [the compound co-treated with Insulin] results in decreased phosphorylation of AKT1 protein (PMID 37005939)
- [the compound co-treated with Insulin] results in decreased phosphorylation of AKT2 protein (PMID 37005939)
- [the compound co-treated with Insulin] results in decreased phosphorylation of AKT3 protein (PMID 37005939)
- myricetin affects the reaction [the compound affects the expression of ATR mRNA] (PMID 32342131)
- Hexachlorocyclohexane promotes the reaction [the compound results in increased expression of BAX protein] (PMID 18174961)
- [2-amino-3,8-dimethylimidazo(4,5-f)quinoxaline co-treated with the compound] results in increased activity of CASP3 protein (PMID 20307560)
- [the compound co-treated with Buprenorphine] results in increased activity of CAT protein (PMID 32113805)
- U 0126 inhibits the reaction [the compound results in decreased expression of CDH1 protein] (PMID 22307971)
- CEBPB protein affects the susceptibility to the compound (PMID 23208499)
- [the compound co-treated with Ethanol] results in increased activity of CYP19A1 protein (PMID 32113805)
- [2-amino-3,8-dimethylimidazo(4,5-f)quinoxaline co-treated with the compound] results in increased expression of CYP1A1 mRNA (PMID 20307560)
- alpha-naphthoflavone inhibits the reaction [the compound results in increased expression of CYP1A1 mRNA] (PMID 20816883)
- [Benzo(a)pyrene co-treated with the compound] results in increased expression of CYP1A1 mRNA (PMID 26091049)
- CYP1A1 gene SNP affects the metabolism of the compound (PMID 22131055)
- CYP1A1 protein results in increased metabolism of the compound (PMID 17279779)
- [CYP1A1 protein results in increased metabolism of the compound] which results in increased chemical synthesis of 2-amino-1-methyl-6-(4-hydroxyphenyl)imidazo(4,5-b)pyridine (PMID 17279779)
- [CYP1A1 protein results in increased metabolism of the compound] which results in increased chemical synthesis of 2-hydroxyamino-1-methyl-6-phenylimidazo(4,5-b)pyridine (PMID 17279779)
- CYP1A1 results in increased activity of the compound (PMID 2334931)
- [CYP1A2 protein co-treated with CYP1A1 protein] results in increased hydroxylation of the compound (PMID 16167840)
- [[CYP1A2 protein co-treated with CYP1A1 protein] results in increased hydroxylation of the compound] which results in increased chemical synthesis of 2-hydroxyamino-1-methyl-6-phenylimidazo(4,5-b)pyridine (PMID 16167840)
- xanthohumol promotes the reaction [the compound results in increased expression of CYP1A1 mRNA] (PMID 22138251)
- [the compound co-treated with 2-amino-3,8-dimethylimidazo(4,5-f)quinoxaline] results in increased expression of CYP1A2 mRNA (PMID 20307560)
- [the compound co-treated with CYP1A2 protein] results in increased mutagenesis of HPRT1 gene (PMID 8625468)
- the compound inhibits the reaction [CYP1A2 protein results in decreased ethylation of Phenacetin] (PMID 8020169)
- alpha-naphthoflavone inhibits the reaction [the compound results in increased expression of CYP1A2 mRNA] (PMID 20816883)
- CYP1A2 gene SNP affects the metabolism of the compound (PMID 22131055)
- [CYP1A2 protein co-treated with POR protein co-treated with OAT protein] results in increased susceptibility to the compound (PMID 10503888, 9581821)
- CYP1A2 protein polymorphism results in increased activity of the compound (PMID 15110095)
- CYP1A2 protein results in increased activity of the compound (PMID 12949046, 15110095)
- CYP1A2 protein results in increased hydroxylation of the compound (PMID 14725854, 15944213, 8020169)
- CYP1A2 protein results in increased hydroxylation of and results in increased activity of the compound (PMID 9202738)
- CYP1A2 protein results in increased hydroxylation of and results in increased metabolism of the compound (PMID 15310245)
- CYP1A2 protein results in increased metabolism of the compound (PMID 17279779)
- [CYP1A2 protein results in increased metabolism of the compound] which results in increased chemical synthesis of 2-amino-1-methyl-6-(4-hydroxyphenyl)imidazo(4,5-b)pyridine (PMID 17279779)
- [CYP1A2 protein results in increased metabolism of the compound] which results in increased chemical synthesis of 2-hydroxyamino-1-methyl-6-phenylimidazo(4,5-b)pyridine (PMID 17279779)
- [CYP1A2 protein results in increased metabolism of the compound] which results in increased chemical synthesis of 2-hydroxyamino-1-methyl-6-phenylimidazo(4,5-b)pyridine metabolite (PMID 20192249)
- CYP1A2 protein results in increased metabolism of and results in increased activity of the compound (PMID 1913651)
- CYP1A2 protein results in increased metabolism of and results in increased susceptibility to the compound (PMID 28160022)
- CYP1A2 protein results in increased oxidation of and results in increased activity of the compound (PMID 20192249)
- CYP1A2 results in increased activity of the compound (PMID 2334931)
- CYP1A2 results in increased oxidation of the compound (PMID 10503887)
- furafylline inhibits the reaction [CYP1A2 protein results in increased hydroxylation of the compound] (PMID 8020169)
- [the compound co-treated with 2-amino-3,8-dimethylimidazo(4,5-f)quinoxaline] results in increased expression of CYP1B1 mRNA (PMID 20307560)
- CYP1B1 protein results in increased metabolism of the compound (PMID 17279779)
- [CYP1B1 protein results in increased metabolism of the compound] which results in increased chemical synthesis of 2-amino-1-methyl-6-(4-hydroxyphenyl)imidazo(4,5-b)pyridine (PMID 17279779)
- [CYP1B1 protein results in increased metabolism of the compound] which results in increased chemical synthesis of 2-hydroxyamino-1-methyl-6-phenylimidazo(4,5-b)pyridine (PMID 17279779)
- Fulvestrant inhibits the reaction [the compound results in increased expression of CYP1B1 mRNA] (PMID 29362861)
- IL6 protein promotes the reaction [the compound results in increased expression of CYP1B1 mRNA] (PMID 31515600)
- CYP2C19 protein results in increased metabolism of the compound (PMID 17279779)
- [CYP2C19 protein results in increased metabolism of the compound] which results in increased chemical synthesis of 2-amino-1-methyl-6-(4-hydroxyphenyl)imidazo(4,5-b)pyridine (PMID 17279779)
- [CYP2C19 protein results in increased metabolism of the compound] which results in increased chemical synthesis of 2-hydroxyamino-1-methyl-6-phenylimidazo(4,5-b)pyridine (PMID 17279779)
- CYP2D6 protein results in increased metabolism of the compound (PMID 17279779)
- [CYP2D6 protein results in increased metabolism of the compound] which results in increased chemical synthesis of 2-amino-1-methyl-6-(4-hydroxyphenyl)imidazo(4,5-b)pyridine (PMID 17279779)
- the compound promotes the reaction [Ethanol results in increased expression of CYP2E1 mRNA] (PMID 29362861)
- 5,15-diphenylporphyrin inhibits the reaction [the compound results in increased expression of CYP2E1 mRNA] (PMID 29362861)
- Ethanol promotes the reaction [the compound results in increased expression of CYP2E1 mRNA] (PMID 29362861)
- Fulvestrant inhibits the reaction [the compound results in increased expression of CYP2E1 mRNA] (PMID 29362861)
- EPS8L3 protein affects the susceptibility to the compound (PMID 19223546)
- the compound binds to and results in increased activity of ESR1 protein (PMID 16533016)
- the compound inhibits the reaction [Estradiol binds to and results in increased activity of ESR1 protein] (PMID 16533016)
- ESR1 protein affects the susceptibility to the compound (PMID 23208499)
- Estradiol inhibits the reaction [the compound binds to ESR1 protein] (PMID 16533016)
- Fulvestrant inhibits the reaction [the compound results in increased activity of ESR1 protein] (PMID 15319301)
- [Fulvestrant results in decreased expression of ESR1 protein] which results in decreased susceptibility to the compound (PMID 23208499)
- GSTA1 gene polymorphism affects the susceptibility to the compound (PMID 14601045)
- [xanthohumol co-treated with the compound] results in increased expression of GSTA1 mRNA (PMID 22138251)
- GSTM1 gene polymorphism affects the susceptibility to the compound (PMID 22564066)
- GSTP1 protein affects the susceptibility to the compound (PMID 19223546)
- GSTT1 gene polymorphism affects the susceptibility to the compound (PMID 22564066)
- [the compound co-treated with 4-biphenylamine co-treated with Benzo(a)pyrene co-treated with Tetrachlorodibenzodioxin] results in decreased methylation of H3-4 protein (PMID 17468514)
- HBB protein affects the susceptibility to the compound (PMID 14691983)
- kaempferol inhibits the reaction [HBB gene polymorphism results in increased susceptibility to the compound] (PMID 14691983)
- Quercetin inhibits the reaction [HBB gene polymorphism results in increased susceptibility to the compound] (PMID 14691983)
- [the compound co-treated with 2-amino-3,8-dimethylimidazo(4,5-f)quinoxaline] results in increased expression of HMOX1 mRNA (PMID 20307560)
- [the compound results in increased abundance of 2-amino-1-methyl-6-phenolimidazo(4,5-b)pyridine-DNA adduct] which results in increased mutagenesis of HPRT1 gene (PMID 7728948)
- [the compound results in increased abundance of N-(deoxyguanosin-8-yl)-2-amino-1-methyl-6-phenylimidazo(4,5-b)pyridine] which results in increased mutagenesis of HPRT1 gene (PMID 7728948)
- [the compound results in increased mutagenesis of HPRT1 intron] which affects the splicing of HPRT1 mRNA (PMID 7728948, 7728948)
- HRAS protein affects the reaction [the compound results in increased abundance of Reactive Oxygen Species] (PMID 22307971)
- HRAS protein affects the reaction [the compound results in increased expression of NOX1 protein] (PMID 22307971)
- HRAS protein affects the reaction [the compound results in increased phosphorylation of MAPK1 protein] (PMID 22307971)
- HRAS protein affects the reaction [the compound results in increased phosphorylation of MAPK3 protein] (PMID 22307971)
- HRAS protein affects the susceptibility to the compound (PMID 22307971)
- [IL6 protein co-treated with the compound] results in decreased expression of MIR27B mRNA (PMID 31515600)
- [the compound co-treated with 4-biphenylamine co-treated with Benzo(a)pyrene] affects the localization of KDM1A protein (PMID 17468514)
- the compound results in increased expression of and affects the localization of KDM1A protein (PMID 17468514)
- Fulvestrant inhibits the reaction [the compound results in increased expression of MAPK1 protein modified form] (PMID 15319301)
- U 0126 inhibits the reaction [the compound results in increased phosphorylation of MAPK1 protein] (PMID 22307971)
- Fulvestrant inhibits the reaction [the compound results in increased expression of MAPK3 protein modified form] (PMID 15319301)
- U 0126 inhibits the reaction [the compound results in increased phosphorylation of MAPK3 protein] (PMID 22307971)
- MLH1 protein affects the susceptibility to the compound (PMID 11425520)
- U 0126 inhibits the reaction [the compound results in increased expression of MMP2 protein] (PMID 22307971)
- U 0126 inhibits the reaction [the compound results in increased expression of MMP9 protein] (PMID 22307971)
- MSH6 protein affects the susceptibility to the compound (PMID 11425520)
- NAT1 protein affects the susceptibility to the compound (PMID 18499698)
- [the compound affects the activity of NAT2 polymorphism] which affects the chemical synthesis of Glucose (PMID 37423373)
- NAT2 protein polymorphism results in increased activity of the compound (PMID 15110095)
- NAT2 protein results in increased activity of the compound (PMID 15110095)
- [2-amino-3,8-dimethylimidazo(4,5-f)quinoxaline co-treated with the compound] results in increased expression of NFE2L2 mRNA (PMID 20307560)
- [diphenyleneiodonium results in decreased activity of NOX1 protein] inhibits the reaction [the compound results in increased abundance of Reactive Oxygen Species] (PMID 22307971)
- [diphenyleneiodonium results in decreased activity of NOX1 protein] which results in decreased susceptibility to the compound (PMID 22307971)
- NOX1 protein affects the reaction [the compound results in increased abundance of Reactive Oxygen Species] (PMID 22307971)
- NOX1 protein affects the susceptibility to the compound (PMID 22307971)
- U 0126 inhibits the reaction [the compound results in increased expression of NOX1 protein] (PMID 22307971)
- Fulvestrant inhibits the reaction [the compound results in increased expression of PGR protein alternative form] (PMID 15319301)
- PTGS1 protein results in increased metabolism of the compound (PMID 11159734)
- Fulvestrant inhibits the reaction [the compound results in increased expression of PTGS2 protein] (PMID 20951759)
- PTGS2 protein results in increased metabolism of the compound (PMID 11159734)
- the compound inhibits the reaction [SLC22A2 protein results in increased import of 4-(4-(dimethylamino)styryl)-1-methylpyridinium iodide] (PMID 30189235)
- the compound inhibits the reaction [SLC22A3 protein results in increased import of 4-(4-(dimethylamino)styryl)-1-methylpyridinium iodide] (PMID 30189235)
- the compound inhibits the reaction [SLC22A6 protein results in increased import of 6-carboxyfluorescein] (PMID 28629854)
- the compound inhibits the reaction [SLC22A8 protein results in increased import of 6-carboxyfluorescein] (PMID 28629854)
- the compound promotes the reaction [2-amino-9H-pyrido(2,3-b)indole inhibits the reaction [SLC22A8 protein results in increased import of 6-carboxyfluorescein]] (PMID 28629854)
- the compound promotes the reaction [2-amino-9H-pyrido(2,3-b)indole results in decreased activity of SLC22A8 protein] (PMID 28629854)
- 2-amino-9H-pyrido(2,3-b)indole promotes the reaction [the compound inhibits the reaction [SLC22A8 protein results in increased import of 6-carboxyfluorescein]] (PMID 28629854)
- 2-amino-9H-pyrido(2,3-b)indole promotes the reaction [the compound results in decreased activity of SLC22A8 protein] (PMID 28629854)
- Fulvestrant inhibits the reaction [the compound results in increased expression of STAT3 mRNA] (PMID 29362861)
- [2,6-dichloro-4-nitrophenol results in decreased activity of SULT1A1 protein] which results in decreased susceptibility to the compound (PMID 10692228)
- the compound inhibits the reaction [SULT1A1 protein results in increased sulfation of Estradiol] (PMID 17433394)
- [SULT1A1 protein co-treated with SULT1A2 protein] results in increased susceptibility to the compound (PMID 22006426)
- SULT1A1 protein results in increased activity of the compound (PMID 21900212, 22006426)
- SULT1A1 protein results in increased metabolism of the compound (PMID 26940682)
- [SULT1A1 protein results in increased metabolism of the compound] which results in increased abundance of 2-amino-1-methyl-6-phenolimidazo(4,5-b)pyridine-DNA adduct (PMID 26940682)
- SULT1A1 protein results in increased metabolism of and results in increased activity of the compound (PMID 14973106)
- SULT1A1 protein results in increased metabolism of and results in increased susceptibility to the compound (PMID 28160022)
- SULT1A1 protein results in increased susceptibility to the compound (PMID 10692228)
- SULT1A2 protein results in increased activity of the compound (PMID 21900212, 22006426)
- SULT1A2 protein results in increased metabolism of the compound (PMID 26940682)
- [SULT1A2 protein results in increased metabolism of the compound] which results in increased abundance of 2-amino-1-methyl-6-phenolimidazo(4,5-b)pyridine-DNA adduct (PMID 26940682)
- [2,6-dichloro-4-nitrophenol results in decreased activity of SULT1A3 protein] which results in decreased susceptibility to the compound (PMID 10692228)
- SULT1A3 protein results in increased susceptibility to the compound (PMID 10692228)
- [Benzo(a)pyrene co-treated with the compound] results in increased mutagenesis of TK1 gene (PMID 26091049)
- U 0126 inhibits the reaction [the compound results in increased expression of TNF protein] (PMID 22307971)
- myricetin affects the reaction [the compound affects the expression of TP53 mRNA] (PMID 32342131)
- UGT1A protein affects the susceptibility to the compound (PMID 19223546)
- UGT1A1 protein results in increased glucuronidation of and results in decreased activity of the compound (PMID 15708579)
- xanthohumol promotes the reaction [the compound results in increased expression of UGT1A1 mRNA] (PMID 22138251)

Effects on cell and tissue processes:
- the compound results in increased cell chemotaxis, in Breast, Epithelial Cells, Cell Line, Transformed (PMID 32466334)
- the compound results in increased cell population proliferation, in MCF-7 Cells (PMID 24877718)
- the compound results in decreased cellular metabolic process, in Hep G2 Cells (PMID 31542801)
- the compound results in decreased cellular metabolic process, in Hep G2 Cells, Spheroids, Cellular (PMID 31542801)
- the compound results in increased cellular response to DNA damage stimulus, in Liver, Cell Line, Tumor (PMID 29218508)
- the compound results in increased cellular response to DNA damage stimulus, in Hepatocytes, Cell Line, Tumor (PMID 29218508)
- the compound results in increased cellular response to DNA damage stimulus, in Hep G2 Cells (PMID 29218508)
- the compound results in increased cellular response to DNA damage stimulus, in Hep G2 Cells, Spheroids, Cellular (PMID 31542801)
- the compound results in increased cellular response to DNA damage stimulus, in Lymphocytes, Cells, Cultured (PMID 32342131)
- myricetin inhibits the reaction [the compound results in increased cellular response to DNA damage stimulus], in Lymphocytes, Cells, Cultured (PMID 32342131)
- the compound results in increased DNA catabolic process, in Hep G2 Cells (PMID 23810796)
- the compound results in increased DNA modification, in Hep G2 Cells (PMID 20583320)
- [the compound results in increased DNA modification] which results in increased oxidation of Purines, in Hep G2 Cells (PMID 20583320)
- [the compound results in increased DNA modification] which results in increased oxidation of Pyrimidines, in Hep G2 Cells (PMID 20583320)
- Catechin inhibits the reaction [the compound results in increased DNA modification], in Hep G2 Cells (PMID 20583320)
- Catechin inhibits the reaction [[the compound results in increased DNA modification] which results in increased oxidation of Purines], in Hep G2 Cells (PMID 20583320)
- Catechin inhibits the reaction [[the compound results in increased DNA modification] which results in increased oxidation of Pyrimidines], in Hep G2 Cells (PMID 20583320)
- the compound results in increased micronucleus organization, in MCF-7 Cells (PMID 29362861, 31515600)
- the compound results in increased micronucleus organization, in Breast, Cell Line, Tumor (PMID 29362861)
- the compound results in increased micronucleus organization, in Mammary Glands, Human, Cell Line, Tumor (PMID 31515600)
- the compound results in increased micronucleus organization, in Lymphocytes, Cells, Cultured (PMID 32342131)
- the compound results in increased micronucleus organization, in HCT116 Cells (PMID 33961948)
- Ethanol promotes the reaction [the compound results in increased micronucleus organization], in MCF-7 Cells (PMID 29362861)
- Fulvestrant inhibits the reaction [the compound results in increased micronucleus organization], in MCF-7 Cells (PMID 29362861)
- IL6 protein promotes the reaction [the compound results in increased micronucleus organization], in MCF-7 Cells (PMID 31515600)
- IL6 protein promotes the reaction [the compound results in increased micronucleus organization], in Mammary Glands, Human, Cell Line, Tumor (PMID 31515600)
- myricetin inhibits the reaction [the compound results in increased micronucleus organization], in Lymphocytes, Cells, Cultured (PMID 32342131)
- TNF protein promotes the reaction [the compound results in increased micronucleus organization], in HCT116 Cells (PMID 33961948)
- the compound affects mitotic cell cycle process, in Breast, Epithelial Cells, Cell Line, Transformed (PMID 32466334)
- the compound affects mitotic cell cycle process, in MCF-7 Cells (PMID 32466334)
- [Doxorubicin co-treated with the compound] affects mitotic cell cycle process, in Breast, Epithelial Cells, Cell Line, Transformed (PMID 32466334)
- [Doxorubicin co-treated with the compound] affects mitotic cell cycle process, in MCF-7 Cells (PMID 32466334)
- the compound results in increased negative regulation of mitotic cell cycle, in Hep G2 Cells (PMID 23810796)
- [Benzo(a)pyrene co-treated with the compound] results in decreased positive regulation of mitotic cell cycle, in Precursor Cells, B-Lymphoid, Cell Line (PMID 26091049)
- the compound promotes the reaction [Ethanol results in increased reactive oxygen species biosynthetic process], in MCF-7 Cells (PMID 29362861)
- the compound results in increased reactive oxygen species biosynthetic process, in MCF-7 Cells (PMID 29362861)
- Acetylcysteine inhibits the reaction [the compound promotes the reaction [Ethanol results in increased reactive oxygen species biosynthetic process]], in MCF-7 Cells (PMID 29362861)
- Acetylcysteine inhibits the reaction [Ethanol promotes the reaction [the compound results in increased reactive oxygen species biosynthetic process]], in MCF-7 Cells (PMID 29362861)
- Ethanol promotes the reaction [the compound results in increased reactive oxygen species biosynthetic process], in MCF-7 Cells (PMID 29362861)
- the compound results in increased xenobiotic metabolic process, in Precursor Cells, B-Lymphoid, Cell Line (PMID 26091049)
- [Benzo(a)pyrene co-treated with the compound] results in increased xenobiotic metabolic process, in Precursor Cells, B-Lymphoid, Cell Line (PMID 26091049)

Compound: 2-amino-1-methyl-6-phenylimidazo(4,5-b)pyridine (MeSH C049584)
